Caption: The reactome pathway diagram, demonstrating the primary signaling and functional molecular pathways of the complement system on a target cell. In this diagram, multiple activation pathways are shown, eventually effecting cell lysis and breakdown of the target cell. This also shows secondary signaling pathways for C3a signaling for pro-inflammation and cytokine activity with C5a-promoting chemotaxic recruitment of inflammatory cells. Retrieved from: http://www.reactome.org/figures/Pathway_Illustrations/Complement_Cascade_72_oicr.png; reused under the Creative Commons license.
Paper: A Pathway Proteomic Profile of Ischemic Stroke Survivors Reveals Innate Immune Dysfunction in Association with Mild Symptoms of Depression – A Pilot Study. Vinh A. Nguyen, et al. Front Neurol. 2016;7:85. PMC4907034, F1
Pathway figure: Reactome pathway diagram, demonstrating the primary signaling and functional molecular pathways of the complement system on a target cell
